Organism: Pseudomonas aeruginosa (strain ATCC 15692 / DSM 22644 / CIP 104116 / JCM 14847 / LMG 12228 / 1C / PRS 101 / PAO1)

Member: Pyochelin synthase PchD, gene pchD (PA4228), UniProt Q9HWG3, EC 6.2.1.61
  salicylate + holo-[ACP] + ATP => salicyl-[ACP] + AMP + diphosphate [RHEA:61648]
  Evidence for the pathway: experimental (PMID:8982005)
Member: Pyochelin synthetase PchE, gene pchE (PA4226), UniProt G3XCV2, EC 6.2.1.69
  holo-[peptidyl-carrier protein] + L-cysteine + ATP => L-cysteinyl-[peptidyl-carrier protein] + AMP + diphosphate [RHEA:61680] PMID:9846750
  Cofactors: pantetheine 4'-phosphate
  Function: Involved in the biosynthesis of the siderophore pyochelin (PubMed:11208777, PubMed:9846750). Accepts salicylate activated by PchD at the first peptidyl carrier domain (ArCP), and activates and fixes one molecule of cysteine at the second peptidyl carrier domain (PCP1) via a thioester linkage to the phosphopanthetheine moiety (By similarity). Then catalyzes the condensation reaction between the salicylate bound to the first site and the cysteine bound to the second site, and the cyclization of the cysteine to form the salicyl-thiazolinyl-S-PCP1 intermediate at the second site (By similarity). When this intermediate is released by the action of a thioesterase, it produces the antifungal antibiotic dihydroaeruginoic acid (Dha or hydroxyphenyl-thiazolinyl-carboxylate) (PubMed:11208777).
  Evidence for the pathway: experimental (PMID:11208777, PMID:9846750)
Member: Pyochelin synthetase PchF, gene pchF (PA4225), UniProt Q9HWG4, EC 6.2.1.69
  holo-[peptidyl-carrier protein] + L-cysteine + ATP => L-cysteinyl-[peptidyl-carrier protein] + AMP + diphosphate [RHEA:61680] PMID:9846750
  Cofactors: pantetheine 4'-phosphate
  Function: Involved in the biosynthesis of the siderophore pyochelin (PubMed:11208777, PubMed:9846750). Adenylates L-cysteine and loads it onto its peptidyl carrier domain via a thioester linkage to the phosphopanthetheine moiety (By similarity). Then forms a peptide bond between the salicyl-thiazolinyl intermediate bound to the second carrier domain of PchE and the cysteine bound to its own peptidyl carrier domain to form the salicyl-thiazolinyl-cysteinyl-S-PCP2 intermediate. It subsequently cyclizes the C-terminal cysteine to form the second thiazoline heterocycle in the salicyl-thiazolinyl-thiazolinyl-S-PCP2 intermediate (By similarity). When this intermediate is released by the action of a thioesterase, it produces the tricyclic acid hydroxyphenyl-thiazolyl-thiazolinyl-carboxylic acid (HPTT-COOH), an advanced intermediate containing the aryl-4,2-bis-heterocyclic skeleton of the bithiazoline class of siderophores (By similarity).
  Evidence for the pathway: experimental (PMID:11208777, PMID:9846750)

Pathway: Siderophore biosynthesis in Pseudomonas aeruginosa (strain ATCC 15692 / DSM 22644 / CIP 104116 / JCM 14847 / LMG 12228 / 1C / PRS 101 / PAO1).
